beta-sesquiphellandrene synthase
KEGG ortholog K22061
Symbol: TPS2
EC: 4.2.3.123

Functional classification:
  KEGG Orthology (KO) > Not Included in Pathway or Brite > Unclassified: metabolism > Enzymes with EC numbers
  Enzymes > 4. Lyases > 4.2  Carbon-oxygen lyases > 4.2.3  Acting on phosphates > 4.2.3.123  beta-sesquiphellandrene synthase

Genes in model organisms:
  Oryza sativa japonica (Japanese rice): 4344755

Cross-references:
  GO: 0102887

References:
  Zhuang X et al. Dynamic evolution of herbivore-induced sesquiterpene biosynthesis in sorghum and related grass crops. Plant J 69:70-80 (2012) PMID:21880075
